Arginine biosynthesis (SABIO-RK pathway)

1. L-Glutamate + N2-Acetyl-L-ornithine <-> L-Ornithine + N-Acetyl-L-glutamate
   glutamate N-acetyltransferase (EC 2.3.1.35): Citrullus lanatus Q3C251; Geobacillus stearothermophilus argJ (Q07908); Methanocaldococcus jannaschii argJ (Q57645); Saccharomyces cerevisiae ARG7 (Q04728); Streptomyces clavuligerus argJ1 (Q9LCS7); Thermotoga neapolitana argJ (Q9Z4S1)
2. H2O + N2-Acetyl-L-ornithine <-> Acetate + L-Ornithine
   acyl-lysine deacylase (EC 3.5.1.17): Thermus thermophilus lysK (Q8VUS5)
   acetylornithine deacetylase (EC 3.5.1.16): Escherichia coli argE (P23908)
   activators (+): Co2+
   inhibitors (-): Cd2+; F-
   cofactors: Co2+; Zn2+
3. 2-Oxoglutarate + N2-Acetyl-L-ornithine <-> L-Glutamate + N-Acetyl-L-glutamate 5-semialdehyde
   acetylornithine transaminase (EC 2.6.1.11): Saccharomyces cerevisiae ARG8 (P18544); Salmonella typhimurium argD (P40732)
   cofactors: Pyridoxal phosphate
4. Carbamoyl phosphate + N2-Acetyl-L-ornithine <-> Phosphate + N-Acetyl-L-citrulline
5. ATP + L-Aspartate + L-Citrulline <-> Diphosphate + AMP + N(omega)-(L-Arginino)succinate
   argininosuccinate synthase (EC 6.3.4.5): Bos taurus ASS1 (P14568); Homo sapiens ASS1 (P00966); Rattus norvegicus; Sus scrofa
   inhibitors (-): ADP
6. L-Aspartate + 2-Oxoglutarate <-> L-Glutamate + Oxaloacetate
   aspartate transaminase (EC 2.6.1.1): Arabidopsis thaliana ASP5 (P46248), ASP1 (P46643), ASP3 (P46644), ASP2 (P46645), PAT (Q9SIE1); Avena sativa; Bacillus brevis; Bacillus sp. P23034; Escherichia coli aspC (P00509); Homo sapiens GOT1 (P17174); Lupinus albus; Megathyrsus maximus; Methanococcus aeolicus; Mustela vison; Panicum miliaceum pcAAT2 (Q42391), Q42425, pmAAT1 (Q43057), pmAAT3 (Q43305); Petunia hybrida PPA-AT (E9L7A5); Pinus pinaster AAT (Q5F4K8); Rattus norvegicus Got2 (P00507), Got1 (P13221); Rattus rattus Got2 (P00507), Got1 (P13221); Rhizobium meliloti aatB (Q06191); Sus scrofa; Thermus thermophilus aspC (Q56232)
   tyrosine transaminase (EC 2.6.1.5): Trypanosoma cruzi P33447
   aromatic-amino-acid transaminase (EC 2.6.1.57): Bacillus brevis
   branched-chain-amino-acid transaminase (EC 2.6.1.42): Bacillus brevis
   4-aminobutyrate transaminase (EC 2.6.1.19): Escherichia coli gabT (P22256), puuE (P50457)
   2-aminoadipate transaminase (EC 2.6.1.39): Thermus thermophilus lysN (Q72LL6)
   activators (+): L-Glutamine; cis-Aconitate; trans-Aconitate
   inhibitors (-): Fumarate; Glutarate; Isocitrate; L-2-Amino-5-methoxy-5-oxopentanoic acid; L-Cysteate; L-Glutamine; Malate; Maleate; Succinate; trans-Aconitate
   cofactors: Pyridoxal phosphate
7. L-Alanine + 2-Oxoglutarate <-> Pyruvate + L-Glutamate
   tyrosine transaminase (EC 2.6.1.5): Trypanosoma cruzi P33447
   alanine transaminase (EC 2.6.1.2): Arabidopsis thaliana DAP (Q93ZN9), GGAT1 (Q9LR30), GGAT2 (Q9S7E9), ALD1 (Q9ZQI7); Escherichia coli alaA (P0A959), alaC (P77434); Hordeum vulgare P52894; Mustela vison; Panicum miliaceum P34106; Pyrococcus furiosus aat (Q9P9M8); Rattus norvegicus Gpt (P25409); Solanum lycopersicum; Sus scrofa GPT (P13191); Trypanosoma cruzi P33447
   aspartate transaminase (EC 2.6.1.1): Methanococcus aeolicus
   activators (+): Pyridoxal phosphate
   inhibitors (-): Aminooxyacetate
   cofactors: Pyridoxal phosphate
8. L-Glutamate + Acetyl-CoA <-> Coenzyme A + N-Acetyl-L-glutamate
   carbamoyl-phosphate synthase (ammonia) (EC 6.3.4.16): Mus musculus Cps1 (Q8C196)
   amino-acid N-acetyltransferase (EC 2.3.1.1): Escherichia coli argA (P0A6C5); Geobacillus stearothermophilus argJ (Q07908); Mycobacterium tuberculosis argA (O33289); Rattus norvegicus; Thermotoga neapolitana argJ (Q9Z4S1)
   phosphinothricin acetyltransferase (EC 2.3.1.183): Streptomyces hygroscopicus bar (P16426)
   activators (+): Arginine; L-Arginine
9. ATP + Urea + Hydrogencarbonate <-> ADP + Phosphate + Urea-1-carboxylate
   urea carboxylase (EC 6.3.4.6): Oleomonas sagaranensis
10. L-Ornithine + Carbamoyl phosphate <-> Phosphate + L-Citrulline
   ornithine carbamoyltransferase (EC 2.1.3.3): Agrobacterium tumefaciens argF (Q8UI70); Bacillus subtilis argF (P18186); Bos taurus OTC (Q9N1U7); Caretta caretta; Enterococcus faecalis ptcA (Q837U7), arcB (Q839Q5); Escherichia coli argI (P04391), argF (P06960); Gallus gallus OTC (Q9YHY9); Homo sapiens OTC (P00480); Moritella abyssi argF (Q9K4Y9); Mycobacterium smegmatis; Mycoplasma arthritidis; Nocardia lactamdurans; Pseudomonas aeruginosa arcB (P08308), argF (P11724); Pseudomonas putida arcB (P11727); Pseudomonas syringae phaseolicola argF (Q02047); Rattus norvegicus Otc (P00481); Saccharomyces cerevisiae; Salmonella typhimurium argI (Q08016); Stenella sp.; Streptomyces clavuligerus; Sus scrofa OTC (O19072); Thermus thermophilus argF (P96134); Trichomonas vaginalis
   putrescine carbamoyltransferase (EC 2.1.3.6): Enterococcus faecalis ptcA (Q837U7)
   activators (+): 1,3-Diaminoguanidine; AMP; Aminoguanidine; Ethylguanidine; Guanidinoethanol; Guanidium chloride; Guanylurea; Nitroguanidine; Phosphate; Propylguanidine; Urea
   inhibitors (-): 2-Amino-5-hydroxyvaleric acid; Arginine; Arsenate; Asparagine; Canavanine; Diaminobutyric acid; Glycine; Isoleucine; L-2,4-Diaminobutanoate; L-Alanine; L-Allylglycine; L-Arginine; L-Glutamine; L-Histidine; L-Homoarginine; L-Isoleucine; L-Leucine; L-Methionine; L-Norvaline; L-Valine; L-alpha-Aminobutyrate; Leucine; Lysine; Methionine; N(delta)-(Phosphonoacetyl)-L-ornithine; N-Phosphonoacetyl-L-ornithine; Norvaline; Pyridoxal phosphate; Serine; Spermidine; Valine; alpha-Aminobutyrate
11. ATP + N-Acetyl-L-glutamate <-> ADP + N-Acetyl-L-glutamyl 5-phosphate
   acetylglutamate kinase (EC 2.7.2.8): Arabidopsis thaliana NAGK (Q9SCL7), GLB1 (Q9ZST4); Escherichia coli argB (P0A6C8); Pisum sativum
   activators (+): 2-Oxoglutarate
   inhibitors (-): Arginine
12. Phosphate + NADP+ + N-Acetyl-L-glutamate 5-semialdehyde <-> H+ + NADPH + N-Acetyl-L-glutamyl 5-phosphate
13. NAD+ + H2O + L-Glutamate <-> NADH + H+ + NH3 + 2-Oxoglutarate
   glutamate dehydrogenase [NAD(P)+] (EC 1.4.1.3): Bos taurus GLUD1 (P00366); Homo sapiens GLUD1 (P00367), GLUD2 (P49448); Mustela vison; Pyrococcus furiosus gdhA (P80319); Pyrococcus horikoshii gdhA (P0CL73); Rattus norvegicus Glud1 (P10860); Spermophilus richardsonii; Sulfolobus solfataricus gdhA-2 (P80053); Thermococcus kodakaraensis gdhA (O59650)
   glutamate dehydrogenase (EC 1.4.1.2): Bacillus subtilis rocG (P39633); Chlamydomonas reinhardtii gdh (Q7XXT3); Clostridium symbiosum; Dictyostelium discoideum gluD (Q54KB7); Escherichia coli gdhA (P00370); Laccaria bicolor; Mycobacterium smegmatis gdh (A0R1C2), garA (P9WJA9); Pyrobaculum islandicum Q9Y8I4
   glutamate dehydrogenase (NADP+) (EC 1.4.1.4): Salmonella typhimurium gdhA (P15111)
   activators (+): ADP; AMP; KCl; Leucine; NaCl; NaI; Sodium acetate
   inhibitors (-): ATP; Diethylstilbestrol; GTP; GarA; KCl; NaCl; NaI; Palmitoyl-CoA; Potassium nitrate; Sodium acetate; Sulfite
14. H2O + L-Glutamate + NADP+ <-> H+ + NADPH + NH3 + 2-Oxoglutarate
   glutamate dehydrogenase (NADP+) (EC 1.4.1.4): Chlamydomonas reinhardtii gdh (Q7XXT3); Escherichia coli gdhA (P00370); Pyrobaculum islandicum Q9Y8I4; Salmonella typhimurium gdhA (P15111)
   glutamate dehydrogenase [NAD(P)+] (EC 1.4.1.3): Pyrococcus furiosus gdhA (P80319); Pyrococcus horikoshii gdhA (P0CL73); Rattus norvegicus Glud1 (P10860); Squalus acanthias; Sulfolobus solfataricus gdhA-2 (P80053); Thermococcus kodakaraensis gdhA (O59650)
   cofactors: Mg2+
15. ATP + L-Glutamate + NH3 <-> ADP + Phosphate + L-Glutamine
   glutamate---ammonia ligase (EC 6.3.1.2): Anabaena azollae glnA (Q9RHZ1); Arabidopsis thaliana GLN1-1 (Q56WN1), GLN1-2 (Q8LCE1), GLN1-4 (Q9FMD9), GLN1-3 (Q9LVI8); Bacillus caldolyticus; Bacillus subtilis glnA (P12425), tnrA (Q45666); Canis familiaris; Escherichia coli glnA (P0A9C5); Homo sapiens GLUL (P15104); Hordeum vulgare P13564, Q06378; Medicago truncatula O04998; Oryza sativa GLN1-2 (P14654), GLN1-1 (P14656); Phaseolus vulgaris P04771; Pseudomonas taetrolens; Ruminococcus albus; Zea mays GLN6 (P38559), GLN5 (P38562)
   glutamate---methylamine ligase (EC 6.3.4.12): Methylovorus mays A9ZPH9
   activators (+): Magnesium chloride; Mg2+; Mn2+; MnCl2
   inhibitors (-): AMP; L-Methionine sulfoximine; Phosphinothricin
   cofactors: Mg2+; Mn2+
16. N(omega)-(L-Arginino)succinate <-> L-Arginine + Fumarate
   argininosuccinate lyase (EC 4.3.2.1): Anas platyrhynchos ASL1 (P24057), ASL2 (P24058); Bos taurus ASL (Q3SZJ0); Chlamydomonas reinhardtii ARG7 (P22675); Homo sapiens ASL (P04424); Rattus norvegicus Asl (P20673); Sus scrofa
   inhibitors (-): Citrulline
17. H2O + Urea-1-carboxylate <-> 2 CO2 + 2 NH3
18. H2O + L-Glutamine <-> L-Glutamate + NH3
   glutaminase (EC 3.5.1.2): Arabidopsis thaliana ADCS (Q8LPN3); Aspergillus oryzae; Bacillus subtilis glsA2 (O07637), glsA1 (O31465), pdxS (P37527), pdxT (P37528); Escherichia coli ansB (P00805), glsA2 (P0A6W0), glmS (P17169), glsA1 (P77454); Homo sapiens GLS (O94925), GLS2 (Q9UI32); Lactococcus lactis pyrG (Q9CI75); Rattus norvegicus Gls2 (P28492); Saccharomyces cerevisiae SNO1 (Q03144), SNZ1 (Q03148)
   CTP synthase (EC 6.3.4.2): Escherichia coli pyrG (P0A7E5); Lactococcus lactis pyrG (Q9CI75)
   Pentosyltransferases (EC 2.4.2): Saccharomyces cerevisiae HIS7 (P33734)
   glutaminyl-tRNA synthase (glutamine-hydrolysing) (EC 6.3.5.7): Streptococcus pyogenes
   glutamin-(asparagin-)ase (EC 3.5.1.38): Acinetobacter glutaminasificans ansB (P10172)
   Ammonia-lyases (EC 2.4.2 4.3.1): Thermotoga maritima hisF (Q9X0C6), hisH (Q9X0C8)
   amidophosphoribosyltransferase (EC 2.4.2.14): Escherichia coli purF (P0AG16)
   activators (+): 1-(5'-Phosphoribosyl)-5-amino-4-imidazolecarboxamide; 5-(5-Phospho-D-ribosylaminoformimino)-1-(5-phosphoribosyl)-imidazole-4-carboxamide; ATP; D-erythro-1-(Imidazol-4-yl)glycerol 3-phosphate; GTP; L-Glutamyl-tRNA(Gln); N-(5'-Phospho-D-1'-ribulosylformimino)-5-amino-1-(5''-phospho-D-ribosyl)-4-imidazolecarboxamide; N-(hydroxyimino)-5-aminoimidazole-4-carboxamide; NH4+; Phosphate; Phosphoarabinitolyl-formimino-AICAR-phosphate
   inhibitors (-): Acivicin; Ampicillin; Bis-2-(5-phenylacetimido-1,2,4-thiadiazol-2-yl)ethyl sulfide; Mg2+; Mn2+; N-(5'-Phospho-D-1'-ribulosylformimino)-5-amino-1-(5''-phospho-D-ribosyl)-4-imidazolecarboxamide; Penicillin; Phosphate
   cofactors: Adenosine 5-O-(3-thiotriphosphate); UTP
19. H2O + L-Arginine <-> NH3 + L-Citrulline
   arginine deiminase (EC 3.5.3.6): Mycoplasma arginini arcA (P23793); Mycoplasma arthritidis arcA (Q9RND4); Mycoplasma hominis arcA (P41141); Pseudomonas aeruginosa arcA (P13981); Trichomonas vaginalis
   protein-arginine deiminase (EC 3.5.3.15): Porphyromonas gingivalis PG_1424 (Q9RQJ2)
   inhibitors (-): 1,1,2,2-Tetramethylguanidine; 1,1-Dimethylguanidine; 1,2-Dimethylguanidine; Agmatine; Aminoguanidine; Arcaine; Ethylguanidine; Formylguanidine; Guanidine; Homoarginine; L-alpha-Aminobutyrate; Lysine; Methylguanidine; Nitroguanidine; O-Methyl-isourea; Zn2+
   cofactors: FAD; Riboflavin-5-phosphate
20. H2O + L-Arginine <-> L-Ornithine + Urea
   arginase (EC 3.5.3.1): Bacillus brevis rocF (Q7M0Z3); Bacillus caldovelox rocF (P53608); Bos taurus ARG1 (Q2KJ64), ARG2 (Q58DL1); Cavia porcellus; Clarias batrachus; Gallus gallus; Genypterus maculatus; Glycine max; Helicobacter pylori HP_1399 (O25949); Homo sapiens ARG1 (P05089), ARG2 (P78540); Macaca fascicularis; Meriones shawi; Mus musculus Arg1 (Q61176); Neurospora crassa aga-1 (P33280); Oryza sativa; Plasmodium falciparum ARG (Q8WPZ7); Rana hexadactyla; Rattus norvegicus Arg2 (O08701), Arg1 (P07824); Saccharomyces cerevisiae CAR1 (P00812); Squalus acanthias; Sus scrofa ARG1 (Q95JC8); Xenopus laevis arg1 (P30759)
   guanidinobutyrase (EC 3.5.3.7): Tinca tinca
   activators (+): Co2+; Mn2+; Ni2+; TGF-beta
   inhibitors (-): (2S)-2-Amino-5-(4,5-dihydro-1H-imidazol-2-ylamino)pentanoic acid; Acetyl hydroxamate; Adenine; Adenosine; Borate; Cytidine; Cytosine; D-Arginine; Diethyl pyrocarbonate; Ethylenediaminetetraacetic acid; Guanidium chloride; Isoleucine; L-Citrulline; L-Isoleucine; L-Leucine; L-Lysine; L-Norvaline; L-Ornithine; L-Proline; L-Valine; Leucine; Lysine; N(omega)-Allyl-L-arginine; N(omega)-Hydroxy-L-arginine; N(omega)-Methoxy-L-arginine; N(omega)-amino-L-Arginine; N(omega)-methyl-L-Arginine; N-(omega)-Hydroxyarginine; N2-Bromoacetyl-L-ornithine; NH4+; Phosphate; Urate; Valine; delta-Guanidinovaleric acid; trans-Cyclohexyl-L-arginine
   cofactors: Mn2+
21. H2O + Urea <-> CO2 + 2 NH3
   urease (EC 3.5.1.5): Canavalia ensiformis P07374; Enterobacter aerogenes ureC (P18314), ureB (P18315), ureA (P18316); Helicobacter pylori ureA (P14916), ureB (P69996); Lactobacillus fermentum; Oryza sativa; Streptococcus salivarius ureC (P50047), ureA (Q55053), ureB (Q55054)
   inhibitors (-): Mn2+
   cofactors: Ni2+
22. ATP + CO2 + NH3 <-> ADP + Carbamoyl phosphate
   carbamate kinase (EC 2.7.2.2): Enterococcus faecalis arcC1 (P0A2X7), arcC2 (P59625); Mycoplasma arthritidis
   cofactors: Mn2+
23. 2 ATP + H2O + CO2 + NH3 <-> 2 ADP + Phosphate + Carbamoyl phosphate
   carbamoyl-phosphate synthase (ammonia) (EC 6.3.4.16): Homo sapiens CPS1 (P31327); Rattus norvegicus; Sus scrofa
   carbamoyl-phosphate synthase (glutamine-hydrolysing) (EC 6.3.5.5): Escherichia coli carB (P00968), carA (P0A6F1); Geobacillus stearothermophilus carA (P54324), carB (Q9ZB63)
   activators (+): N-Acetyl-L-glutamate
   cofactors: Mg2+